Reaction: Glimepiride <-> Glimepiride (SABIO-RK)

Homo sapiens: enzyme, SLCO1B1 (Q9Y6L6). Source: CYP2C9 and OATP1B1 genetic polymorphisms affect the metabolism and transport of glimepiride and gliclazide (PMID 30030468).
  - Glimepiride => Glimepiride; rate law Michaelis-Menten; recombinant; 37 °C; Vmax 2.583e-09 ± 1.45e-10 mol s^-1 g^-1, concentration(Glimepiride) 2.5e-06 to 8e-05 M, Km(Glimepiride) 7.2e-06 ± 1.3e-06 M
  - Glimepiride => Glimepiride; rate law Michaelis-Menten; recombinant; 37 °C; Km(Glimepiride) 1.13e-05 ± 2.7e-06 M, concentration(Glimepiride) 2.5e-06 to 8e-05 M, Vmax 1.342e-09 ± 1.6e-10 mol s^-1 g^-1
  - Glimepiride => Glimepiride; rate law Michaelis-Menten; recombinant; 37 °C; Vmax 1.408e-09 ± 1.367e-10 mol s^-1 g^-1, Km(Glimepiride) 1.09e-05 ± 3.7e-06 M, concentration(Glimepiride) 2.5e-06 to 8e-05 M